Target: cyclin dependent kinase 12
Class: enzyme
Family: CRK7 subfamily
Genes: human CDK12; mouse Cdk12; rat Cdk12

Ligands:
CDK12 inhibitor 2 (inhibitor, inhibition, selective; pIC50 7.3; human; PMID 30067358)
SY-5609 (inhibitor, inhibition; pIC50 5.8; human; PMID 34726887)
YJZ5118 (inhibitor, inhibition; pIC50 7.4; human; PMID 40080446)
baleraciclideg (inhibitor, inhibition; pIC50 7.3; human)